long-chain acyl-[acp]:L-phenylalanine N-acyltransferase
EC 2.3.1.327
Class: Transferases > Acyltransferases > Transferring groups other than aminoacyl groups
Systematic name: long-chain acyl-[acp]:L-phenylalanine N-acyltransferase
Also called: N-acyl amino acid synthase A; nasA (gene name)

Reaction
  11-methyldodecanoyl-[acp] + L-phenylalanine = [acp] + N-(11-methyldodecanoyl)-L-phenylalanine

Reactions in KEGG
  11-Methyldodecanoyl-[acp] + L-Phenylalanine <=> Acyl-carrier protein + N-(11-Methyldodecanoyl)-L-phenylalanine (R13432)

Substrates
  11-methyldodecanoyl-[acp]; L-phenylalanine

Products
  acp; N-(11-methyldodecanoyl)-L-phenylalanine

Comment
  The enzyme, characterized from an environmental DNA sample and expressed in Paraburkholderia graminis, catalyses the transfer of linear and branched long-chain acyl-[acp] molecules to L-phenylalanine, forming N-acyl-L-phenylalanine molecules.

Orthologs
  long-chain acyl-[acp]:L-phenylalanine N-acyltransferase (nasA, K27985)

History
  EC 2.3.1.327 created 2024

References
  Craig JW et al. Expanding small-molecule functional metagenomics through parallel screening of broad-host-range cosmid environmental DNA libraries in diverse proteobacteria. Appl Environ Microbiol 76:1633-41 (2010) PMID:20081001
  Craig JW and Brady SF. Discovery of a metagenome-derived enzyme that produces branched-chain acyl-(acyl-carrier-protein)s from branched-chain alpha-keto acids. Chembiochem 12:1849-53 (2011) PMID:21714057
